Relations of Homo sapiens ZIC2 in Comparative Toxicogenomics Database, through Pathway Commons
Gene-to-gene relations here were derived automatically, often by joining two papers through a shared chemical. They need not mean that one gene acts on the other.

ZIC2 has its expression controlled by NOG [PMID 27188386].
ZIC2 has its state changed by OGA.
ZIC2 is affected by 17beta-estradiol [PMID 23019147]; 2,3,7,8-tetrachlorodibenzodioxine [PMID 20106945, 21632981, 21802500]; N(alpha)-methyl-L-tryptophan [PMID 31054353]; Resveratrol [PMID 23557933]; aflatoxin B1 [PMID 20106945]; all-trans-retinoic acid [PMID 21934132]; benzo[a]pyrene [PMID 20106945, 21632981, 21802500, 22316170, 27901495]; bisphenol A [PMID 31601247]; carbamazepine [PMID 25979313]; cisplatin [PMID 19561079, 27392435]; cyclosporin A [PMID 25562108]; dorsomorphin [PMID 27188386]; enzyme inhibitor [PMID 23301498]; fulvestrant [PMID 31601247]; lead(0) [PMID 28903495]; nickel sulfate [PMID 22714537]; niclosamide [PMID 28284560]; phenylmercury acetate [PMID 26272509, 27188386]; quercetin [PMID 21632981]; resorcinol [PMID 22623647]; silicon dioxide [PMID 25895662]; sirolimus [PMID 21245298]; trichostatin A [PMID 22723015, 24935251, 26272509, 27188386]; valproic acid [PMID 23179753, 24383497, 24935251, 26272509, 27188386, 28001369 and 1 more]; vorinostat [PMID 27188386].